Pathway figure: Gene expression profiling in whole blood of patients with coronary artery disease
Paper: Gene expression profiling in whole blood of patients with coronary artery disease. Chiara Taurino, et al. Clin Sci (Lond). 2010 Jul 9;119(Pt 8):335-343. PMC2922838, Figure 2
Automatic matches of the figure's words to Homo sapiens gene names (unchecked): CAD, NDUFB3, NDUFA1, CASP3

Caption: Upper boxes, up-regulation of genes in the mitochondrial function pathways in patients with CAD compared with healthy control subjects. Lower boxes, down-regulation of genes in the mitochondrial function pathways following the cardiac rehabilitation programme. All genes were differentially expressed in microarray experiments (for details see Supplementary Table S4 at http://www.clinsci.org/cs/119/cs1190335add.htm). P values and fold changes (FC) in the boxes refer to results from qRT-PCR experiments (for details see Figures S1 and S2 at http://www.clinsci.org/cs/119/cs1190335add.htm). NDUFA1 and CASP3 are predicted targets of hsa-miR-92a and hsa-miR-92b, whose expression was increased following the cardiac rehabilitation programme (see ).
